BioModels BIOMD0000000134: Izhikevich2004_SpikingNeurons_SpikeLatency

Organism: Mammalia
Publication: PMID 15484883
Annotated as: GO:0019228

This a model from the article:
Which model to use for cortical spiking neurons?
Izhikevich EM. IEEE Trans Neural Netw.2004 Sep;15(5):1063-70. 15484883,
Abstract:
We discuss the biological plausibility and computational efficiency of some of the most useful models of spiking and bursting neurons. We compare their applicability to large-scale simulations of cortical neural networks.
The model is according to the paperWhich Model to Use for Cortical Spiking Neurons? Figure1(I) spike latency has been reproduced by MathSBML. The ODE and the parameters values are taken from the a paper Simple Model of Spiking NeuronsThe original format of the models are encoded in the MATLAB format existed in the ModelDB with Accession number 39948 Figure1 are the simulation results of the same model with different choices of parameters and different stimulus function or events. In this model a=0.02; b=0.2; c=-65; d=6; V=-70; u=b*V=0.2*(-70);

Compartments: cell (size 1) GO:0005623

Rules and equations
- d(v)/dt = 0.04 * v^2 + 5 * v + 140 - u + i
- d(u)/dt = a * (b * v - u)

Parameters
a = 0.02; b = 0.2; c = -65; d = 6; Vthresh = 30; i = 0; v = -70; u = -14

Events
- event_0000001: when v > Vthresh, set v = c, u = u + d
- event_0000002: when time > 10 and time < 13, set i = 7.04
- event_0000003: when time >= 13, set i = 0